trans-4-hydroxycyclohexanecarboxylate dehydrogenase
Rhea reaction RHEA:17429

Enzyme classification: EC 1.1.1.226, trans-4-hydroxycyclohexanecarboxylate dehydrogenase
Equation: trans-4-hydroxycyclohexane-1-carboxylate + NAD(+) = 4-oxocyclohexane-1-carboxylate + NADH + H(+)
Left side:
- trans-4-hydroxycyclohexane-1-carboxylate [trans-4-hydroxycyclohexanecarboxylate]: CHEBI:57906; formula C7H11O3, charge -1; SMILES O=C([O-])[C@H]1CC[C@H](O)CC1
- NAD(+) [NAD(1−)]: CHEBI:57540; formula C21H26N7O14P2, charge -1; SMILES NC(=O)c1ccc[n+]([C@@H]2O[C@H](COP(=O)([O-])OP(=O)([O-])OC[C@H]3O[C@@H](n4cnc5c(N)ncnc54)[C@H](O)[C@@H]3O)[C@@H](O)[C@H]2O)c1
Right side:
- 4-oxocyclohexane-1-carboxylate [4-oxocyclohexanecarboxylate]: CHEBI:15777; formula C7H9O3, charge -1; SMILES O=C1CCC(C(=O)[O-])CC1
- NADH [NADH(2−)]: CHEBI:57945; formula C21H27N7O14P2, charge -2; SMILES NC(=O)C1=CN([C@@H]2O[C@H](COP(=O)([O-])OP(=O)([O-])OC[C@H]3O[C@@H](n4cnc5c(N)ncnc54)[C@H](O)[C@@H]3O)[C@@H](O)[C@H]2O)C=CC1
- H(+) [hydron]: CHEBI:15378; formula H, charge 1; SMILES [H+]
Reaction SMILES (left to right): O=C([O-])[C@H]1CC[C@H](O)CC1.NC(=O)C1=CC=C[N+]([C@@H]2O[C@H](COP(=O)([O-])OP(=O)([O-])OC[C@H]3O[C@@H](N4C=NC5=C4N=CN=C5N)[C@H](O)[C@@H]3O)[C@@H](O)[C@H]2O)=C1>>O=C1CCC(C(=O)[O-])CC1.NC(=O)C1=CN([C@@H]2O[C@H](COP(=O)([O-])OP(=O)([O-])OC[C@H]3O[C@@H](N4C=NC5=C4N=CN=C5N)[C@H](O)[C@@H]3O)[C@@H](O)[C@H]2O)C=CC1.[H+]
Status: approved, chemically balanced.
Gene Ontology function: GO:0047030 4-hydroxycyclohexanecarboxylate dehydrogenase activity
Cross-references: MetaCyc 1.1.1.226-RXN; KEGG R04307

Enzymes curated in Swiss-Prot (1 proteins, 1 organisms):
- Sinomonas cyclohexanicum (Corynebacterium cyclohexanicum): chcB1, Trans-4-hydroxycyclohexanecarboxylate dehydrogenase (P0DXE0; physiological direction left-to-right; experimental; PMID:3292236, PMID:34583900)

Literature: PMID:34583900, PMID:3292236
